PdxQ2 regulon
Caulobacter sp. K31, RegPrecise 3

Biological process: Metabolite transport; Pyridoxine/pyridoxal homeostasis
Regulator family: GntR/MocR
Regulator locus tag: Caul_0975
Regulog: PdxQ2 - Caulobacterales
Regulator type: Transcription factor
Size: 3 genes in 3 operons
Method: comparative genomics reconstruction; positions are relative to the first gene's start codon

Regulated operons:
Operon phzF
  Site: TGTATTGTCAT-(1)-GTGACAATGTT at -82 (score 7.8)
  phzF (Caul_4473): Phenazine biosynthesis protein PhzF
Operon PF01810
  Site: GATATTGTCAC-(1)-GTGACAATATA at -86 (score 9.1)
  PF01810 (Caul_0976): Transporter, LysE family
Operon pdxQ2
  Site: TATATTGTCAC-(1)-GTGACAATATC at -35 (score 9.1)
  pdxQ2 (Caul_0975): Transcriptional regulator, GntR/MocR family
